carfilzomib
Homo sapiens, Comparative Toxicogenomics Database, MeSH C524865

Carfilzomib results in increased expression of protein:
- ATF4, ATF6, DDIT3 (PMID 39645617)
- ZFAND2A (PMID 31540997)

Carfilzomib results in decreased expression of mRNA:
- BSG, CXCR4 (PMID 27769052)
- COX8A (PMID 30818834)

Carfilzomib results in increased cleavage of protein:
- CASP3 (PMID 27769052)
- PARP1 (PMID 39645617)

Carfilzomib results in decreased expression of protein:
- EIF2AK3, SQSTM1 (PMID 39645617)

Carfilzomib results in increased activity of protein:
- NFE2L2, TP53 (PMID 30818834)

Carfilzomib affects the expression of protein:
- HSPA5 (PMID 39645617)

Carfilzomib affects the lipidation of protein:
- MAP1LC3B (PMID 39645617)

Carfilzomib results in increased expression of mRNA:
- MAP1LC3B (PMID 39645617)

Carfilzomib results in increased phosphorylation of protein:
- MAPK8 (PMID 39645617)

Carfilzomib results in decreased activity of protein:
- TGFB1 (PMID 31652400)

Carfilzomib affects the activity of protein:
- TP53 (PMID 35435491)

Carfilzomib results in increased expression of protein alternative form:
- XBP1 (PMID 39645617)

Interactions in context:
- [Canagliflozin co-treated with carfilzomib] results in increased phosphorylation of AKT1 protein (PMID 39645617)
- carfilzomib inhibits the reaction [Metribolone results in increased activity of AR protein] (PMID 30818834)
- Canagliflozin affects the reaction [carfilzomib results in increased expression of ATF4 protein] (PMID 39645617)
- Canagliflozin inhibits the reaction [carfilzomib results in increased expression of ATF4 protein] (PMID 39645617)
- BRCA1 mutant form results in increased susceptibility to carfilzomib (PMID 25522274)
- carfilzomib inhibits the reaction [ARV-825 results in increased degradation of BRD4 protein] (PMID 26051217)
- carfilzomib promotes the reaction [[Dronabinol co-treated with Cannabidiol] results in decreased expression of BSG mRNA] (PMID 27769052)
- Canagliflozin promotes the reaction [carfilzomib results in increased cleavage of CASP3 protein] (PMID 39645617)
- carfilzomib promotes the reaction [[Dronabinol co-treated with Cannabidiol] results in decreased expression of CXCR4 mRNA] (PMID 27769052)
- [Canagliflozin co-treated with carfilzomib] results in increased expression of DDIT3 mRNA (PMID 39645617)
- Canagliflozin promotes the reaction [carfilzomib results in increased expression of DDIT3 protein] (PMID 39645617)
- carfilzomib inhibits the reaction [Estradiol results in increased activity of ESR1 protein] (PMID 30818834)
- carfilzomib inhibits the reaction [Estradiol results in increased activity of ESR2 protein] (PMID 30818834)
- carfilzomib inhibits the reaction [PPARGC1A protein results in increased activity of ESRRA protein] (PMID 30818834)
- carfilzomib inhibits the reaction [XCT790 results in decreased activity of ESRRA protein] (PMID 30818834)
- Canagliflozin promotes the reaction [carfilzomib results in increased expression of HSPA5 protein] (PMID 39645617)
- Canagliflozin affects the reaction [carfilzomib affects the lipidation of MAP1LC3B protein] (PMID 39645617)
- Canagliflozin inhibits the reaction [carfilzomib results in increased lipidation of MAP1LC3B protein] (PMID 39645617)
- Canagliflozin promotes the reaction [carfilzomib results in increased phosphorylation of MAPK8 protein] (PMID 39645617)
- Canagliflozin promotes the reaction [carfilzomib results in increased cleavage of PARP1 protein] (PMID 39645617)
- carfilzomib inhibits the reaction [Promegestone results in increased activity of PGR protein] (PMID 30818834)
- Canagliflozin inhibits the reaction [carfilzomib results in increased expression of XBP1 protein alternative form] (PMID 39645617)

Effects on cell and tissue processes:
- carfilzomib results in increased apoptotic process, in Bone Marrow, Plasma Cells, Cell Line (PMID 17591945)
- carfilzomib results in increased apoptotic process, in Bone Marrow, Plasma Cells, Cells, Cultured (PMID 17591945)
- carfilzomib affects ATP biosynthetic process, in HCT116 Cells (PMID 35435491)
- carfilzomib metabolite affects ATP biosynthetic process, in HCT116 Cells (PMID 35435491)
- carfilzomib inhibits the reaction [CXCL12 protein results in increased cell chemotaxis], in Plasma Cells, Cell Line, Tumor (PMID 27769052)
- carfilzomib inhibits the reaction [PPIA protein results in increased cell chemotaxis], in Plasma Cells, Cell Line, Tumor (PMID 27769052)
- carfilzomib promotes the reaction [[Dronabinol co-treated with Cannabidiol] promotes the reaction [CXCL12 protein results in increased cell chemotaxis]], in Plasma Cells, Cell Line, Tumor (PMID 27769052)
- carfilzomib promotes the reaction [[Dronabinol co-treated with Cannabidiol] promotes the reaction [PPIA protein results in increased cell chemotaxis]], in Plasma Cells, Cell Line, Tumor (PMID 27769052)
- [Dronabinol co-treated with Cannabidiol] promotes the reaction [carfilzomib inhibits the reaction [CXCL12 protein results in increased cell chemotaxis]], in Plasma Cells, Cell Line, Tumor (PMID 27769052)
- [Dronabinol co-treated with Cannabidiol] promotes the reaction [carfilzomib inhibits the reaction [PPIA protein results in increased cell chemotaxis]], in Plasma Cells, Cell Line, Tumor (PMID 27769052)
- carfilzomib promotes the reaction [Dexamethasone results in increased cell death], in Bone Marrow, Plasma Cells, Cell Line (PMID 17591945)
- carfilzomib results in increased cell death, in Prostate, Cell Line, Tumor (PMID 27543423)
- Decitabine promotes the reaction [carfilzomib results in increased cell death], in Prostate, Cell Line, Tumor (PMID 27543423)
- carfilzomib results in decreased cell population proliferation, in Bone Marrow, Plasma Cells, Cell Line (PMID 17591945)
- carfilzomib results in decreased cell population proliferation, in Bone Marrow, Plasma Cells, Cells, Cultured (PMID 17591945)
- carfilzomib results in decreased cell population proliferation, in Prostate, Cell Line, Tumor (PMID 27543423)
- Decitabine promotes the reaction [carfilzomib results in decreased cell population proliferation], in Prostate, Cell Line, Tumor (PMID 27543423)
- Canagliflozin promotes the reaction [carfilzomib results in decreased cellular metabolic process], in Plasma Cells, Cell Line, Tumor (PMID 39645617)
- carfilzomib results in decreased cellular metabolic process, in Plasma Cells, Cell Line, Tumor (PMID 39645617)
- carfilzomib results in increased negative regulation of cell population proliferation, in Plasma Cells, Cell Line, Tumor (PMID 27769052)
- [Dronabinol co-treated with Cannabidiol] promotes the reaction [carfilzomib results in increased negative regulation of cell population proliferation], in Plasma Cells, Cell Line, Tumor (PMID 27769052)
- IFNG protein inhibits the reaction [carfilzomib results in increased negative regulation of cell population proliferation], in Plasma Cells, Cell Line, Tumor (PMID 27769052)
- benzyloxycarbonyl-valyl-alanyl-aspartic acid inhibits the reaction [carfilzomib results in increased positive regulation of apoptotic process], in Plasma Cells, Cell Line, Tumor (PMID 27769052)
- carfilzomib results in increased positive regulation of apoptotic process, in Plasma Cells, Cell Line, Tumor (PMID 27769052)
- carfilzomib results in increased positive regulation of protein import into nucleus, in MCF-7 Cells (PMID 31566444)
- [carfilzomib results in increased positive regulation of protein import into nucleus] which affects the localization of THRB protein, in MCF-7 Cells (PMID 31566444)
- carfilzomib affects regulation of mitochondrial membrane potential, in Bone Marrow, Plasma Cells, Cell Line (PMID 17591945)
